Pyrroloquinoline quinone biosynthesis in Cupriavidus taiwanensis (strain DSM 17343 / BCRC 17206 / CCUG 44338 / CIP 107171 / LMG 19424 / R1) (Ralstonia taiwanensis (strain LMG 19424))

Class: Cofactor biosynthesis

Member: Coenzyme PQQ synthesis protein A, gene pqqA (RALTA_B0672), UniProt B3R8D5
  Function: Required for coenzyme pyrroloquinoline quinone (PQQ) biosynthesis. PQQ is probably formed by cross-linking a specific glutamate to a specific tyrosine residue and excising these residues from the peptide.
  Evidence for the pathway: by sequence model
Member: Coenzyme PQQ synthesis protein B, gene pqqB (RALTA_B0671), UniProt B3R8D4
  Function: May be involved in the transport of PQQ or its precursor to the periplasm.
  Evidence for the pathway: by sequence model
